Causal activity model. Organism: Mus musculus.

1. activity of Prssly [mutant phenotype: PMID 35676717]
   is causally upstream of or within male gamete generation [mutant phenotype: PMID 35676717]

Gene products: Prssly

Model: A gene deriving from the ancestral sex chromosomes was lost from the X and retained on the Y chromosome (mouse); enabled by Prssly Mmus